Candidate Homo sapiens genes, from OCR of the figure and alias matching: PAEP, TKTL1

Caption: Simplified map of the central carbon metabolism in S. meliloti. Arrowheads indicate the predominate direction of each reaction and are colored to indicate inclusion in a specific metabolic pathway. Dark blue, Embden-Meyerhof-Parnas pathway; gray, Entner-Doudoroff pathway; light blue, pentose phosphate pathway; orange, TCA pathway; red, erythritol metabolism. P, phosphate; G3P, glyceraldehyde-3-phosphate; KDPG, 2-keto-3-deoxy-phosphogluconate; PEP, phosphoenolpyruvate; 3-PG, 3-phosphoglycerate; DHAP, dihydroxyacetone phosphate; α-KG, α-ketoglutarate; CoA, coenzyme A.
Paper: Characterization of Mutations That Affect the Nonoxidative Pentose Phosphate Pathway in Sinorhizobium meliloti. Justin P. Hawkins, et al. J Bacteriol. 2018 Jan 15;200(2):e00436-17. PMC5738737, F2
Pathway figure: Simplified map of the central carbon metabolism in S
